Endralazine (INN)
KEGG drug D08254

Properties
  Formula: C14H15N5O
  Exact mass: 269.1277
  Mol weight: 269.30

Efficacy
  Antihypertensive

Class
  Cardiovascular agent
  DG02046  Hydrazinophthalazine derivative

Classification
  Anatomical Therapeutic Chemical (ATC) classification > C CARDIOVASCULAR SYSTEM > C02 ANTIHYPERTENSIVES > C02D ARTERIOLAR SMOOTH MUSCLE, AGENTS ACTING ON > C02DB Hydrazinophthalazine derivatives > C02DB03 Endralazine
  Drug groups > Cardiovascular agent > DG02046  Hydrazinophthalazine derivative > DG00262  Endralazine

Comment
  Hydrazinophthalazine derivative
  ATC code: C02DB03
  Chemical structure group: DG00262

Cross-references
  CAS: 39715-02-1
  PubChem: 96024942
  LigandBox: D08254
  NIKKAJI: J16.544A
